Physiological and Pathological Factors Affecting Drug Delivery to the Brain by Nanoparticles
Physiological and Pathological Factors Affecting Drug Delivery to the Brain by Nanoparticles. Yamir Islam, et al. Adv Sci (Weinh). 2021 Jun;8(11):2002085. PMC8188209, F11

Complement activation. Complement system is composed of three different pathways. The classical pathway (CP) is activated by immune complex formation on pathogen surface and by calreticulin expressed on apoptotic cells, leading to C1 complex association. The LP recognizes mannose‐terminating glycan on pathogens leading to MBL MASP complex activation. Both induce formation of the classical C3 convertases C4b2b. The AP is permanently activated at low level by spontaneous hydrolysis of C3 into C3 (H2O). Lack of complement inhibitor on pathogens induces alternative C3 convertase activation C3bBb. Complement activation leads to opsonization and phagocytosis by C3b deposition, bacterial lysis by C5b–9 complex formation and inflammation by recruitment of immune cells, endothelial and epithelial cell activation, and platelet activation. Membrane cofactor protein (MCP), decay accelerating factor (DAF), complement receptor 1 (CR1), and C4 binding protein (C4BP) inhibit the complement activation by the classical pathway. DAF, MCP, CR1, and Factor H inhibit the complement activation by the AP.

Text mining of the figure suggests these Homo sapiens genes: FH, CR1, VTN, C1R, C1S
Text mining of the figure suggests these Mus musculus genes: fh, Vtn, C3, C4bp
